GALNT5 (Homo sapiens): relations recorded in HumanCyc
These relations were computed from reaction records, so a cited paper may support only one of the underlying steps.

GALNT5 catalyses a step that follows the step catalysed by CDC14A; CDC14B; CDC14C; CDKN3; CHP1; CTDNEP1; CTDP1; CTDSP1; CTDSP2; DUSP1; DUSP10; DUSP12; DUSP13A; DUSP13B; DUSP14; DUSP15; DUSP16; DUSP18; DUSP19; DUSP2; DUSP21; DUSP22; DUSP23; DUSP26; DUSP28.
GALNT5 catalyses a step that follows the step catalysed by DUSP29; DUSP3; DUSP4; DUSP5; DUSP6; DUSP7; DUSP8; DUSP9; EPM2A; GALE [PMID 15175331]; ILKAP; OGA [PMID 11788610]; PHLPP1; PHLPP2; PPEF1; PPEF2; PPM1A; PPM1B; PPM1D; PPM1E; PPM1F; PPM1G; PPM1H; PPM1J; PPM1K.
GALNT5 catalyses a step that follows the step catalysed by PPM1L; PPM1M; PPM1N; PPP1CA; PPP1CC; PPP1R10; PPP1R1C; PPP1R2C; PPP1R2P1; PPP1R3B; PPP1R3C; PPP1R3D; PPP1R7; PPP2CA; PPP2R1A; PPP2R5C; PPP3CA; PPP3CB; PPP3CC; PPP3R2; PPP4C; PPP4R1L; PPP4R2; PPP5C; PPP6C.
GALNT5 catalyses a step that follows the step catalysed by PPTC7; PTEN [PMID 9256433]; PTPMT1; SSH1; SSH2; SSH3; SSU72; UBLCP1; UGT2A1.
GALNT5 catalyses a step that precedes the step catalysed by NME1 [PMID 9924799]; NME2 [PMID 9924799]; NME2P1; NME3; NME4 [PMID 9098850]; NME5; NME6; NME7; RRM1 [PMID 16376858]; RRM2 [PMID 16376858]; RRM2B.
GALNT5 controls consumption of UDP-N-acetyl-alpha-D-galactosamine(2-).
GALNT5 controls production of UDP(3-) [PMID 9295285, 9394011, 9765313, 10767557, 12417297, 12507512 and 3 more].